3,3'-diiodo-L-thyronine + iodide + A + H(+) = 3,3',5'-triiodo-L-thyronine + AH2
Rhea reaction RHEA:82575

Participants:
- 3,3'-diiodo-L-thyronine [3,3'-diiodo-L-thyronine zwitterion]: CHEBI:176514; formula C15H13I2NO4, charge 0; SMILES [NH3+][C@@H](Cc1ccc(Oc2ccc(O)c(I)c2)c(I)c1)C(=O)[O-]
- iodide: CHEBI:16382; formula I, charge -1; SMILES [I-]
- A [hydrogen acceptor]: CHEBI:13193; formula R, charge 0; SMILES *
- H(+) [hydron]: CHEBI:15378; formula H, charge 1; SMILES [H+]
- 3,3',5'-triiodo-L-thyronine [3,3',5'-triiodo-L-thyronine zwitterion]: CHEBI:57261; formula C15H12I3NO4, charge 0; SMILES [NH3+][C@@H](Cc1ccc(Oc2cc(I)c(O)c(I)c2)c(I)c1)C(=O)[O-]
- AH2 [hydrogen donor]: CHEBI:17499; formula H2R, charge 0; SMILES [H]*[H]
Reaction SMILES (left to right): [NH3+][C@@H](CC1=CC=C(OC2=CC(I)=C(O)C=C2)C(I)=C1)C(=O)[O-].[I-].*.[H+]>>[NH3+][C@@H](CC1=CC(I)=C(OC2=CC(I)=C(O)C(I)=C2)C=C1)C(=O)[O-].[H]*[H]
Status: approved, chemically balanced.
Cross-references: MetaCyc RXN-10604

Enzymes curated in Swiss-Prot (20 proteins, 15 organisms):
- Aquarana catesbeiana (American bullfrog) (Rana catesbeiana): dio2, Type II iodothyronine deiodinase (P49896; physiological direction right-to-left; experimental; PMID:7592917)
- Canis lupus familiaris (Dog) (Canis familiaris): DIO1, Type I iodothyronine deiodinase (P49894; physiological direction right-to-left; experimental; PMID:8051127)
- Felis catus (Cat) (Felis silvestris catus): DIO1, Type I iodothyronine deiodinase (Q6V915; physiological direction right-to-left; experimental; PMID:12960017)
- Fundulus heteroclitus (Killifish) (Mummichog): dio2, Type II iodothyronine deiodinase (P79747; physiological direction right-to-left; experimental; PMID:9002998)
- Gallus gallus (Chicken): DIO1, Type I iodothyronine deiodinase (O42411; physiological direction right-to-left; experimental; PMID:9389494); DIO2, Type II iodothyronine deiodinase (Q9IAX2; physiological direction right-to-left; experimental; PMID:10318780)
- Homo sapiens (Human): DIO1, Type I iodothyronine deiodinase (P49895; physiological direction right-to-left; experimental; PMID:12586771, PMID:18339710, PMID:18821722); DIO2, Type II iodothyronine deiodinase (Q92813; physiological direction right-to-left; experimental; PMID:11108274, PMID:18339710, PMID:18821722)
- Mus musculus (Mouse): Dio1, Type I iodothyronine deiodinase (Q61153; physiological direction right-to-left; experimental; PMID:18339710); Dio2, Type II iodothyronine deiodinase (Q9Z1Y9; physiological direction right-to-left; experimental; PMID:10715551)
- Rattus norvegicus (Rat): Dio1, Type I iodothyronine deiodinase (P24389; physiological direction right-to-left; experimental; PMID:1517238, PMID:1825132, PMID:2040632, PMID:7744884, PMID:8187873); Dio2, Type II iodothyronine deiodinase (P70551; physiological direction right-to-left; experimental; PMID:9709916)
- Suncus murinus (Asian house shrew) (Musk shrew): DIO1, Type I iodothyronine deiodinase (Q95N00; physiological direction right-to-left; experimental; PMID:12161201)
- Sus scrofa (Pig): DIO2, Type II iodothyronine deiodinase (Q6QN12; physiological direction right-to-left; experimental; PMID:15192045); DIO1, Type I iodothyronine deiodinase (Q6QN13; physiological direction right-to-left; experimental; PMID:15192045)
- Xenopus laevis (African clawed frog): dio1, Type I iodothyronine deiodinase (Q2QEI3; physiological direction right-to-left; experimental; PMID:16601143)
- Bos taurus (Bovine): DIO2, Type II iodothyronine deiodinase (Q5I3B2; physiological direction right-to-left; by similarity)
- Neoceratodus forsteri (Australian lungfish) (Ceratodus forsteri): dio2, Type II iodothyronine deiodinase (Q8UVX8; physiological direction right-to-left; by similarity)
- Oryctolagus cuniculus (Rabbit): DIO1, Type I iodothyronine deiodinase (A4GT88; physiological direction right-to-left; by similarity)
- Petromyzon marinus (Sea lamprey): dio2, Type II iodothyronine deiodinase (L7WGA7; physiological direction right-to-left; by similarity)

Literature: PMID:7407247, PMID:22825922, PMID:8187873, PMID:7350162
